Aronia Upregulates Myogenic Differentiation and Augments Muscle Mass and Function Through Muscle Metabolism
Aronia Upregulates Myogenic Differentiation and Augments Muscle Mass and Function Through Muscle Metabolism. Chae-Eun Yun, et al. Front Nutr. 2021;8:753643. PMC8650690, F6

The diagram for the signaling pathway concerned to myoblast differentiation and protein metabolism.

Text mining of the figure suggests these Homo sapiens genes: MTOR, IGF1, AR, SMAD2
Text mining of the figure suggests these Mus musculus genes: Mtor, Ar, Smad2
